# MCM complex
Organism: Drosophila melanogaster
Complex Portal accession: CPX-2942
Also called: MCM2-7 heterohexomer; MCM2-7; Minichromosome maintenance (Mcm) 2-7
Assembly: Heterohexamer

Essential for 'once per cell cycle' DNA replication initiation and elongation in eukaryotic cells, associates with the origins of DNA replication to form part of the pre-replicative complex. Activation of the MCM complex at origins by cyclin-dependent kinases and the Cdc7 protein kinase leads to initiation of DNA synthesis. MCM2-7 complexes unwind the double stranded DNA at the origins, recruit DNA polymerases and initiate DNA synthesis.

Properties: Two single hexameric complexes are loaded onto double-stranded origin DNA to form a double hexameric ing-shaped, toroidal complex which uses ATP binding and hydrolysis to engage DNA within its central channel.. The MCM2-MCM5 interaction appears to be the gate that promotes the opening of the MCM2–7 complex. The isolated N-terminal domain of each subunit drives assembly into a head-to-head double hexamer, Forms ATPase active sites at clefts between dimer interfaces, with one subunit contributing the P loop (a series of loops connecting adjacent parallel beta-strands), while the adjoining subunit contributes the lid, positioned C terminal to the P-loop domain. The P loop contains motifs involved in binding ATP (Walker A box) and orienting the nucleophilic water molecule (Walker B box), while the lid domain contains arginine finger motifs that contact the gamma-phosphate of ATP but only dimers of 7:3 and 4:7 appear to be active. Two single hexameric complexes are loaded onto double-stranded origin DNA to form a double hexameric ing-shaped, toroidal complex which uses ATP binding and hydrolysis to engage DNA within its central channel.. The MCM2-MCM5 interaction appears to be the gate that promotes the opening of the MCM2–7 complex. The isolated N-terminal domain of each subunit drives assembly into a head-to-head double hexamer, Forms ATPase active sites at clefts between dimer interfaces, with one subunit contributing the P loop (a series of loops connecting adjacent parallel beta-strands), while the adjoining subunit contributes the lid, positioned C terminal to the P-loop domain. The P loop contains motifs involved in binding ATP (Walker A box) and orienting the nucleophilic water molecule (Walker B box), while the lid domain contains arginine finger motifs that contact the gamma-phosphate of ATP but only dimers of 7:3 and 4:7 appear to be active.

Gene Ontology: premeiotic DNA replication (GO:0006279); DNA replication origin binding (GO:0003688); DNA helicase activity (GO:0003678); single-stranded DNA binding (GO:0003697); MCM complex (GO:0042555)

Components:
Mcm2 (DNA replication licensing factor Mcm2, UniProt P49735), 1 copy
dpa (DNA replication licensing factor MCM4, UniProt Q26454), 1 copy
Mcm6 (DNA replication licensing factor Mcm6, UniProt Q9V461), 1 copy
Mcm5 (DNA replication licensing factor Mcm5, UniProt Q9VGW6), 1 copy
Mcm7 (DNA replication licensing factor Mcm7, UniProt Q9XYU0), 1 copy
Mcm3 (DNA replication licensing factor Mcm3, UniProt Q9XYU1), 1 copy

EC: 3.6.4.12
Rhea reactions: RHEA:13065
EMDB maps: EMD-1834, EMD-1835
Evidence: physical interaction evidence used in manual assertion (ECO:0000353); intact:EBI-15914156
References: PMID 15108800, PMID 15928711, PMID 25117490